Receptor: ITGAV
Organism: Homo sapiens
Protein name: Integrin alpha-V

Ligands in cell-cell communication lists:
- ADAM9 (Disintegrin and metalloproteinase domain-containing protein 9): listed by CellTalkDB, ConnectomeDB2025, EMBRACE (via LIANA), HPMR (via LIANA), LIANA consensus, LRdb, NicheNet v1, NicheNet v2, OmniPath ligrecextra, Ramilowski 2015, Raredon 2019, connectomeDB2020, iTALK; plasma membrane ligand; literature supported; stimulation; ADAM; PMID 11162558, 15361064
- NID1 (Nidogen-1): listed by CellTalkDB, Cellinker (via LIANA), ConnectomeDB2025, EMBRACE (via LIANA), LIANA consensus, LRdb, NicheNet v1, NicheNet v2, OmniPath ligrecextra, Ramilowski 2015, connectomeDB2020, iTALK; secreted ligand; literature supported; predicted; PMID 9686320, 7797588
- SPP1 (Osteopontin): listed by CellTalkDB, ConnectomeDB2025, EMBRACE (via LIANA), LRdb, NicheNet v1, NicheNet v2, OmniPath ligrecextra, Qiao 2014, Ramilowski 2015, Raredon 2019, connectomeDB2020, iTALK; secreted ligand; literature supported; stimulation; Matrix (assorted); PMID 10835423, 7592829, 16005200, 7537271, 27033701, 16713569
- TGFB1 (Transforming growth factor beta-1 proprotein): listed by CellTalkDB, Cellinker (via LIANA), ConnectomeDB2025, EMBRACE (via LIANA), LRdb, NicheNet v1, NicheNet v2, OmniPath ligrecextra, Qiao 2014, Ramilowski 2015, connectomeDB2020, iTALK; secreted ligand; literature supported; predicted; growth factor; PMID 11970960, 25383667, 27033701, 28117447, 31955848, 22278742, 36008481, 12415008, 25617764, 31792290, 21677751
- ANGPTL3 (Angiopoietin-related protein 3): listed by CellTalkDB, ConnectomeDB2025, EMBRACE (via LIANA), LRdb, NicheNet v1, NicheNet v2, OmniPath ligrecextra, Qiao 2014, Ramilowski 2015, connectomeDB2020, iTALK; secreted ligand; literature supported; predicted; PMID 11877390, 17145710
- FBN1 (Fibrillin-1): listed by CellTalkDB, Cellinker (via LIANA), ConnectomeDB2025, EMBRACE (via LIANA), LRdb, NicheNet v1, NicheNet v2, OmniPath ligrecextra, Ramilowski 2015, connectomeDB2020, iTALK; secreted ligand; literature supported; predicted; PMID 20686071, 12807887, 17158881, 18653538, 8617364
- FN1 (Fibronectin): listed by CellTalkDB, ConnectomeDB2025, EMBRACE (via LIANA), ICELLNET (via LIANA), LRdb, NicheNet v1, NicheNet v2, OmniPath ligrecextra, Ramilowski 2015, connectomeDB2020, iTALK; secreted ligand; literature supported; stimulation; PMID 23154389, 15031111, 1693626, 18599809, 33141174, 24658351, 9117344, 18480047, 17158881, 17015452, 1694173, 1532572, 31964886, 27033701, 19738201
- ICAM4 (Intercellular adhesion molecule 4): listed by CellTalkDB, Cellinker (via LIANA), ConnectomeDB2025, LIANA consensus, LRdb, NicheNet v1, NicheNet v2, OmniPath ligrecextra, Ramilowski 2015, connectomeDB2020, iTALK; plasma membrane ligand; literature supported; stimulation; PMID 15355350, 11435317
- MFGE8 (Lactadherin): listed by CellTalkDB, Cellinker (via LIANA), ConnectomeDB2025, EMBRACE (via LIANA), LIANA consensus, LRdb, NicheNet v2, OmniPath ligrecextra, Ramilowski 2015, connectomeDB2020, iTALK; secreted ligand; literature supported; PMID 26198319, 32196115, 24441829, 17620600
- VTN (Vitronectin): listed by CellTalkDB, ConnectomeDB2025, EMBRACE (via LIANA), ICELLNET (via LIANA), LRdb, NicheNet v1, NicheNet v2, OmniPath ligrecextra, Ramilowski 2015, connectomeDB2020, iTALK; secreted ligand; literature supported; stimulation; PMID 23154389, 11156415, 1532572, 1693626, 1694173, 18599809, 33526813
- ADAM15 (Disintegrin and metalloproteinase domain-containing protein 15): listed by CellTalkDB, Cellinker (via LIANA), ConnectomeDB2025, EMBRACE (via LIANA), LIANA consensus, LRdb, OmniPath ligrecextra, Ramilowski 2015, connectomeDB2020, iTALK; plasma membrane ligand; literature supported; PMID 9914169, 9516430
- CALR (Calreticulin): listed by CellTalkDB, EMBRACE (via LIANA), LIANA consensus, LRdb, NicheNet v1, NicheNet v2, OmniPath ligrecextra, Ramilowski 2015, connectomeDB2020, iTALK; secreted ligand; literature supported; predicted; PMID 12196561
- EDIL3 (EGF-like repeat and discoidin I-like domain-containing protein 3): listed by CellTalkDB, Cellinker (via LIANA), ConnectomeDB2025, EMBRACE (via LIANA), LIANA consensus, LRdb, NicheNet v2, OmniPath ligrecextra, Ramilowski 2015, iTALK; literature supported; PMID 11959660, 10196194, 28846069
- L1CAM (Neural cell adhesion molecule L1): listed by CellTalkDB, ConnectomeDB2025, EMBRACE (via LIANA), LRdb, NicheNet v1, NicheNet v2, OmniPath ligrecextra, Ramilowski 2015, connectomeDB2020, iTALK; plasma membrane; secreted ligand; literature supported; predicted; PMID 10871287, 9396761
- TNC (Tenascin): listed by CellTalkDB, ConnectomeDB2025, EMBRACE (via LIANA), LRdb, NicheNet v1, NicheNet v2, OmniPath ligrecextra, Ramilowski 2015, connectomeDB2020, iTALK; secreted ligand; putative; stimulation; PMID 32196115, 9314546, 7693733, 9219848
- AZGP1 (Zinc-alpha-2-glycoprotein): listed by CellTalkDB, ConnectomeDB2025, LIANA consensus, LRdb, NicheNet v2, OmniPath ligrecextra, Ramilowski 2015, connectomeDB2020, iTALK; secreted ligand; inferred from the human pair; literature supported; PMID 9813179
- COL1A1 (Collagen alpha-1(I) chain): listed by CellTalkDB, ConnectomeDB2025, EMBRACE (via LIANA), LRdb, NicheNet v1, NicheNet v2, OmniPath ligrecextra, Ramilowski 2015, iTALK; putative; stimulation; PMID 1693626
- COL4A3 (Collagen alpha-3(IV) chain): listed by CellTalkDB, ConnectomeDB2025, EMBRACE (via LIANA), LRdb, NicheNet v2, OmniPath ligrecextra, Ramilowski 2015, connectomeDB2020, iTALK; secreted ligand; literature supported; PMID 12842087, 14610079
- IBSP (Integrin-binding sialoprotein): listed by CellTalkDB, ConnectomeDB2025, EMBRACE (via LIANA), LRdb, NicheNet v1, NicheNet v2, OmniPath ligrecextra, Ramilowski 2015, iTALK; putative; stimulation; PMID 32196115, 9699501
- CCN1 (CCN family member 1): listed by CellTalkDB, Cellinker (via LIANA), ConnectomeDB2025, EMBRACE (via LIANA), LIANA consensus, NicheNet v2, OmniPath ligrecextra, connectomeDB2020; secreted ligand; PMID 10821835, 11287419, 9446626
- COL4A1 (Collagen alpha-1(IV) chain): listed by CellTalkDB, EMBRACE (via LIANA), LRdb, NicheNet v2, OmniPath ligrecextra, Ramilowski 2015, connectomeDB2020, iTALK; secreted ligand; literature supported; stimulation; PMID 14610079
- FGA (Fibrinogen alpha chain): listed by CellTalkDB, ConnectomeDB2025, LRdb, NicheNet v2, OmniPath ligrecextra, Ramilowski 2015, connectomeDB2020, iTALK; secreted ligand; inferred from the human pair; literature supported; PMID 15031111
- FGB (Fibrinogen beta chain): listed by CellTalkDB, ConnectomeDB2025, LRdb, NicheNet v2, OmniPath ligrecextra, Ramilowski 2015, connectomeDB2020, iTALK; secreted ligand; inferred from the human pair; literature supported; PMID 15031111
- FGG (Fibrinogen gamma chain): listed by CellTalkDB, ConnectomeDB2025, LRdb, NicheNet v2, OmniPath ligrecextra, Ramilowski 2015, connectomeDB2020, iTALK; secreted ligand; inferred from the human pair; literature supported; PMID 26198319, 32196115, 15031111
- LAMA4 (Laminin subunit alpha-4): listed by CellTalkDB, ConnectomeDB2025, EMBRACE (via LIANA), LRdb, NicheNet v2, OmniPath ligrecextra, Ramilowski 2015, iTALK; putative; stimulation; PMID 32196115, 12454288
- LAMB1 (Laminin subunit beta-1): listed by CellTalkDB, EMBRACE (via LIANA), LRdb, NicheNet v1, NicheNet v2, OmniPath ligrecextra, Ramilowski 2015, iTALK; putative; predicted; stimulation; PMID 32196115
- VEGFA (Vascular endothelial growth factor A, long form): listed by CellTalkDB, EMBRACE (via LIANA), LIANA consensus, LRdb, NicheNet v1, OmniPath ligrecextra, Ramilowski 2015, iTALK; putative; predicted; growth factor; PMID 32196115
- COL4A4 (Collagen alpha-4(IV) chain): listed by CellTalkDB, EMBRACE (via LIANA), LRdb, NicheNet v2, OmniPath ligrecextra, Ramilowski 2015, iTALK; putative; stimulation; PMID 32196115
- LAMC1 (Laminin subunit gamma-1): listed by CellTalkDB, EMBRACE (via LIANA), LRdb, NicheNet v2, OmniPath ligrecextra, Ramilowski 2015, iTALK; putative; stimulation; PMID 32196115
- PDGFB (Platelet-derived growth factor subunit B): listed by CellTalkDB, EMBRACE (via LIANA), LIANA consensus, LRdb, OmniPath ligrecextra, Ramilowski 2015, iTALK; putative; growth factor; PMID 32196115
- SERPINE1 (Plasminogen activator inhibitor 1): listed by CellTalkDB, EMBRACE (via LIANA), LRdb, NicheNet v2, OmniPath ligrecextra, Ramilowski 2015, iTALK; putative; PMID 32196115
- COL1A2 (Collagen alpha-2(I) chain): listed by CellTalkDB, EMBRACE (via LIANA), LRdb, OmniPath ligrecextra, Ramilowski 2015, iTALK; putative; stimulation; PMID 1693626
- COL4A5 (Collagen alpha-5(IV) chain): listed by CellTalkDB, LRdb, NicheNet v2, OmniPath ligrecextra, Ramilowski 2015, iTALK; putative; PMID 32196115
- COL4A6 (Collagen alpha-6(IV) chain): listed by CellTalkDB, LRdb, NicheNet v2, OmniPath ligrecextra, Ramilowski 2015, iTALK; putative; stimulation; PMID 32196115
- PLAU (Urokinase-type plasminogen activator): listed by CellTalkDB, EMBRACE (via LIANA), LRdb, OmniPath ligrecextra, Ramilowski 2015, iTALK; putative; PMID 32196115
- CX3CL1 (Fractalkine): listed by ConnectomeDB2025, LIANA consensus, NicheNet v2, connectomeDB2020; secreted ligand; PMID 24789099, 23125415
- CYR61: listed by LRdb, NicheNet v1, Ramilowski 2015, iTALK; literature supported; predicted; PMID 10821835
- FNDC5 (Fibronectin type III domain-containing protein 5): listed by ConnectomeDB2025, LIANA consensus, NicheNet v2, connectomeDB2020; secreted ligand; PMID 30550785
- PLA2G2A (Phospholipase A2, membrane associated): listed by ConnectomeDB2025, LIANA consensus, NicheNet v2, connectomeDB2020; secreted ligand; PMID 25398877, 18635536
- COMP (Cartilage oligomeric matrix protein): listed by ConnectomeDB2025, NicheNet v1, NicheNet v2; PMID 20033473
- CXCL12 (Stromal cell-derived factor 1): listed by ConnectomeDB2025, LIANA consensus, connectomeDB2020; secreted ligand; PMID 29301984
- PECAM1 (Platelet endothelial cell adhesion molecule): listed by ConnectomeDB2025, NicheNet v1, NicheNet v2; inferred from the human pair; predicted; PMID 7542249
- TGFB3 (Transforming growth factor beta-3 proprotein): listed by ConnectomeDB2025, NicheNet v1, Qiao 2014; predicted; PMID 11821050, 25383667
- VWF (von Willebrand factor): listed by ConnectomeDB2025, NicheNet v1, NicheNet v2; PMID 18927433
- AGRN (Agrin): listed by ConnectomeDB2025, NicheNet v1; inferred from the human pair; predicted; PMID 9367446
- COL18A1 (Collagen alpha-1(XVIII) chain): listed by ConnectomeDB2025, NicheNet v1; predicted; PMID 11158588, 12682293
- COL2A1 (Collagen alpha-1(II) chain): listed by NicheNet v1, NicheNet v2
- DMP1 (Dentin matrix acidic phosphoprotein 1): listed by ConnectomeDB2025, NicheNet v2; PMID 21642437
- ENG (Endoglin): listed by Cellinker (via LIANA), NicheNet v2
- FCER2 (Low affinity immunoglobulin epsilon Fc receptor): listed by ConnectomeDB2025, NicheNet v2; PMID 22560905
- FGF1 (Fibroblast growth factor 1): listed by Cellinker (via LIANA), ConnectomeDB2025; PMID 18441324
- FGF2 (Fibroblast growth factor 2): listed by Cellinker (via LIANA), ConnectomeDB2025; PMID 28302677
- IGF1 (Insulin-like growth factor 1): listed by ConnectomeDB2025, NicheNet v2; PMID 19578119
- IGF2 (Insulin-like growth factor 2): listed by ConnectomeDB2025, NicheNet v2; PMID 28873464
- LAMA1 (Laminin subunit alpha-1): listed by NicheNet v1, NicheNet v2; predicted
- LAMC3 (Laminin subunit gamma-3): listed by NicheNet v1, NicheNet v2
- NOV: listed by NicheNet v1, Qiao 2014; predicted
- NRG1 (Pro-neuregulin-1, membrane-bound isoform): listed by ConnectomeDB2025, NicheNet v2; PMID 20682778
- POSTN (Periostin): listed by ConnectomeDB2025, NicheNet v2; PMID 12235007, 27905395
- PTN (Pleiotrophin): listed by ConnectomeDB2025, NicheNet v2; PMID 19141530
- SI (Sucrase-isomaltase, intestinal): listed by EMBRACE (via LIANA), NicheNet v2
- THBS1 (Thrombospondin-1): listed by ConnectomeDB2025, NicheNet v1; predicted; PMID 2478219, 39304722
- THY1 (Thy-1 membrane glycoprotein): listed by ConnectomeDB2025, NicheNet v2; PMID 18346467, 29212879, 31672942
- ADAM23 (Disintegrin and metalloproteinase domain-containing protein 23): listed by ConnectomeDB2025; PMID 10749942, 19549921
- ANGPT2 (Angiopoietin-2): listed by ConnectomeDB2025; PMID 16424009
- ANGPTL4 (Angiopoietin-related protein 4): listed by NicheNet v2
- CCN3 (CCN family member 3): listed by ConnectomeDB2025; PMID 12695522
- CD40LG (CD40 ligand): listed by ConnectomeDB2025; PMID 31331973, 33571526
- Calcium: listed by MetaLinksDB; metabolite binding; score 800
- Chloride ion: listed by MetaLinksDB; metabolite binding; score 800
- D-Mannose: listed by MetaLinksDB; metabolite binding; score 800
- DSPP (Dentin sialophosphoprotein): listed by NicheNet v2
- EGFL7 (Epidermal growth factor-like protein 7): listed by ConnectomeDB2025; PMID 29483510
- FBLN2 (Fibulin-2): listed by ConnectomeDB2025; PMID 7543056
- Glycerol: listed by MetaLinksDB; metabolite binding; score 800
- HMGB1 (High mobility group protein B1): listed by ConnectomeDB2025; PMID 20826760
- IL1B (Interleukin-1 beta): listed by ConnectomeDB2025; PMID 29030430
- ITGB1 (Integrin beta-1): listed by NicheNet v1; predicted
- JAM2 (Junctional adhesion molecule B): listed by NicheNet v2
- MMP2 (72 kDa type IV collagenase): listed by NicheNet v2
- PLAUR (Urokinase plasminogen activator surface receptor): listed by ConnectomeDB2025; PMID 11053440
- Sodium: listed by MetaLinksDB; metabolite binding; score 800
- Sulfate: listed by MetaLinksDB; metabolite binding; score 800
- TGFBI (Transforming growth factor-beta-induced protein ig-h3): listed by NicheNet v2
- THBS4 (Thrombospondin-4): listed by NicheNet v2
- TNN (Tenascin-N): listed by NicheNet v2
- TNR (Tenascin-R): listed by NicheNet v2
- TNXB (Tenascin-X): listed by NicheNet v2